Reaction: Glycine + holo-SHMT <-> Enzyme-ligand complex (SABIO-RK)
MetaNetX Reaction: MNXR172832

Escherichia coli: glycine hydroxymethyltransferase (EC 2.1.2.1), glyA (P0A825). Source: Role of a conserved active site cation-pi interaction in Escherichia coli serine hydroxymethyltransferase (PMID 19883126).
  - holo-SHMT + Glycine => Enzyme-ligand complex; Kd(Glycine) 0.0067 M, concentration(Glycine) 0.0002 to 0.5 M, concentration(holo-SHMT) 3.3e-05 M, rate const. 300 s^-1
  - Glycine + holo-SHMT => Enzyme-ligand complex; concentration(Glycine) 0.0002 to 0.5 M, concentration(holo-SHMT) 3.3e-05 M, rate const. 0.32 s^-1, Kd(Glycine) 0.07 M
  - holo-SHMT + Glycine => Enzyme-ligand complex; concentration(Glycine) 0.0002 to 0.5 M, Kd(Glycine) 0.204 M, concentration(holo-SHMT) 3.3e-05 M, rate const. 0.42 s^-1
  - holo-SHMT + Glycine => Enzyme-ligand complex; rate const. 0.36 s^-1, concentration(holo-SHMT) 3.3e-05 M, Kd(Glycine) 0.154 M, concentration(Glycine) 0.0002 to 0.5 M
  - Glycine + holo-SHMT => Enzyme-ligand complex; rate const. 0.44 s^-1, concentration(holo-SHMT) 3.3e-05 M, Kd(Glycine) 0.118 M, concentration(Glycine) 0.0002 to 0.5 M
Escherichia coli: glycine hydroxymethyltransferase (EC 2.1.2.1), glyA (P0A825). Source: Serine hydroxymethyltransferase from Escherichia coli: purification and properties (PMID 3891721).
  - holo-SHMT + Glycine => Enzyme-ligand complex; Kd(Glycine) 0.00085 M